Gene cluster studied by experiment.
Organism: Collimonas fungivorans
Genome: EU599184.1, 199-9399
Loci: ACF93773.1-ACF93781.1
Evidence: enzyme activity assay
PMID: 18671744

Genes in order:

ACF93773.1, 200-1459 (+): signal transduction protein, SBP_bac_1
ACF93774.1, 1713-2636 (+): gnl|TC-DB|P29823|3.A.1.1.4
ACF93775.1, 2649-3536 (+): transporter, TC 3.A.1.1.18
ACF93776.1, 3557-4678 (+): transporter, TC 3.A.1.1.12
ACF93777.1 (nagK2), 4689-5654 (+): NagK2
ACF93778.1, 5651-6772 (+): CAZyme, CE9
ACF93779.1, 6765-7775 (+): signal transduction protein, SIS,SIS
ACF93780.1, 7785-8774 (+): CAZyme, GH179
ACF93781.1, 8830-9399 (+): flavin reductase domain protein

The entry described above is chitin degradation locus of Collimonas fungivorans (PUL0303).